Organism: Mycolicibacterium smegmatis (strain ATCC 700084 / mc(2)155) (Mycobacterium smegmatis)

Sub-pathway: 1,4-dihydroxy-2-naphthoate from chorismate
Step 2 of 7: 2-succinyl-5-enolpyruvyl-6-hydroxy-3-cyclohexene-1-carboxylate synthase, gene menD (MSMEG_1109), UniProt A0QRG5, EC 2.2.1.9
  isochorismate + 2-oxoglutarate + H(+) = 5-enolpyruvoyl-6-hydroxy-2-succinyl-cyclohex-3-ene-1-carboxylate + CO2 [RHEA:25593]
  Cofactors: Mg(2+), Mn(2+), thiamine diphosphate
  Evidence for the pathway: by sequence model
Step 4 of 7: o-succinylbenzoate synthase, gene menC (MSMEG_1103), UniProt A0QRG0, EC 4.2.1.113
  (1R,6R)-6-hydroxy-2-succinyl-cyclohexa-2,4-diene-1-carboxylate = 2-succinylbenzoate + H2O [RHEA:10196]
  Cofactors: a divalent metal cation
  Function: Converts 2-succinyl-6-hydroxy-2,4-cyclohexadiene-1-carboxylate (SHCHC) to 2-succinylbenzoate (OSB).
  Evidence for the pathway: by sequence model
Step 6 of 7: 1,4-dihydroxy-2-naphthoyl-CoA synthase, gene menB (MSMEG_1075), UniProt A0QRD3, EC 4.1.3.36
  2-succinylbenzoyl-CoA + H(+) = 1,4-dihydroxy-2-naphthoyl-CoA + H2O [RHEA:26562] PMID:20643650
  Function: Converts o-succinylbenzoyl-CoA (OSB-CoA) to 1,4-dihydroxy-2-naphthoyl-CoA (DHNA-CoA).
  Evidence for the pathway: by sequence model

Pathway: 1,4-dihydroxy-2-naphthoate biosynthesis (quinol/quinone metabolism) in Mycolicibacterium smegmatis (strain ATCC 700084 / mc(2)155) (Mycobacterium smegmatis).
